Single-Cell Transcriptome Reveals the Heterogeneity of T Cells in Mice with Systemic Lupus Erythematosus and Neuronal Inflammation
Single-Cell Transcriptome Reveals the Heterogeneity of T Cells in Mice with Systemic Lupus Erythematosus and Neuronal Inflammation. Zhijie Shi, et al. J Inflamm Res. 2024;17(NA). PMC11675326, F20

The Cellular senescence KEGG plot of pathways associated with DNT

Candidate Homo sapiens genes, from OCR of the figure and alias matching: RHEB, PTEN, PPIA, ATM, ATR, MCU, TRPV4, MB
